# tetrathionate reductase subunit B
KEGG ortholog K08358
Symbol: ttrB

Reactions catalysed
Tetrathionate + 2 e- <=> 2 Thiosulfate (R10150)

Pathways
Sulfur metabolism (map00920)
Metabolic pathways (map01100)
Microbial metabolism in diverse environments (map01120)
Sulfur cycle (map01320)
Two-component system (map02020)

Functional classification
KEGG Orthology (KO) > Brite Hierarchies > Protein families: signaling and cellular processes > Transporters
Transporters > Other transporters > Transmembrane electron carriers

Cross-references
COG: COG0437
TC: 5.A.3.10

References
Hensel M et al. The genetic basis of tetrathionate respiration in Salmonella typhimurium. Mol Microbiol 32:275-87 (1999) PMID:10231485
